Trimetaphosphate (cpd01622) in ModelSEED biochemistry

formula O9P3, charge -3, mass 237.0; SMILES O=P1([O-])OP(=O)([O-])OP(=O)([O-])O1; InChIKey AZSFNUJOCKMOGB-UHFFFAOYSA-K

Synonyms: 1,3,5,2,4,6-trioxatriphosphinane-2,4,6-triol 2,4,6-trioxide; 1,3,5,2,4,6-trioxatriphosphinane-2,4,6-triolate 2,4,6-trioxide; 2,4,6-trihydroxido-2,4,6-trioxido-1,3,5-trioxy-2,4,6-triphosphy-[6]cycle; Trimetaphosphoric acid; cyclo-Triphosphoric acid; cyclo-triphosphoric acid; cyclotriphosphate trianion; tri--oxido-tris(hydroxidooxidophosphorus)

KEGG C02466; MetaCyc CPD-610; ChEBI 57801; BiGG tmp

Formed in:
- H+ [outside] + Trimetaphosphate [outside] <=> H+ [inside] + Trimetaphosphate [inside] (rxn05661)
Consumed in:
- H2O + Trimetaphosphate => H+ + Triphosphate (rxn01813, EC 3.6.1.2)